leucine-rich repeats and immunoglobulin-like domains protein 2
KEGG ortholog K24609
Symbol: LRIG2

Pathways
  Axon guidance (map04360)

Genes in model organisms
  Homo sapiens (human): LRIG2
  Mus musculus (house mouse): Lrig2
